Regulator: heparin
Type: chemical
Organism: Homo sapiens
Identifier: CHEBI:28304

Targets:
- heparin (chemical) up-regulates the activity of MDK by binding. PMID 20431264